MNXR152400: flavanone,NADPH:oxygen oxidoreductase

Reaction: (S)-eriodictyol (MNXM1326) + H(+) (MNXM1) + O2 (MNXM735438) + NADPH (MNXM738702) = NADP(+) (MNXM5) + (2S)-dihydrotricetin (MNXM739729) + H2O (WATER)
Mass and charge balanced.
Compounds:
- (S)-eriodictyol (MNXM1326; chebi:28412), C15H12O6, charge 0, SMILES O=C1C[C@@H](C2=CC(O)=C(O)C=C2)OC2=C1C(O)=CC(O)=C2
- H(+) (MNXM1; mnx:PROTON), H, charge 1, SMILES [H+]
- O2 (MNXM735438; chebi:15379), O2, charge 0, SMILES O=O
- NADPH (MNXM738702; chebi:57783), C21H26N7O17P3, charge -4, SMILES NC(=O)C1=CN([C@@H]2O[C@H](COP(=O)([O-])OP(=O)([O-])OC[C@H]3O[C@@H](N4C=NC5=C4N=CN=C5N)[C@H](OP(=O)([O-])[O-])[C@@H]3O)[C@@H](O)[C@H]2O)C=CC1
- NADP(+) (MNXM5; chebi:58349), C21H25N7O17P3, charge -3, SMILES NC(=O)C1=CC=C[N+]([C@@H]2O[C@H](COP(=O)([O-])OP(=O)([O-])OC[C@H]3O[C@@H](N4C=NC5=C4N=CN=C5N)[C@H](OP(=O)([O-])[O-])[C@@H]3O)[C@@H](O)[C@H]2O)=C1
- (2S)-dihydrotricetin (MNXM739729; chebi:48026), C15H12O7, charge 0, SMILES O=C1C[C@@H](C2=CC(O)=C(O)C(O)=C2)OC2=C1C(O)=CC(O)=C2
- H2O (WATER; mnx:WATER), H2O, charge 0, SMILES [H]O[H]
EC numbers: 1.14.13.88 (Transferred entry: 1.14.14.81)

The same reaction in each source database:
- ModelSEED rxn03353 (flavanone,NADPH:oxygen oxidoreductase; R04902; eriodictyol,NADPH:oxygen oxidoreductase): NADPH + O2 + H+ + Eriodictyol = H2O + NADP + Dihydrotricetin
